# acetylgalactosaminyl-O-glycosyl-glycoprotein beta-1,3-N-acetylglucosaminyltransferase
EC 2.4.1.147
Class: Transferases > Glycosyltransferases > Hexosyltransferases
Systematic name: UDP-N-acetyl-alpha-D-glucosamine:O3-[N-acetyl-alpha-D-galactosaminyl]-L-threonyl/L-seryl-[protein] 3-beta-N-acetyl-D-glucosaminyltransferase
Also called: O-glycosyl-oligosaccharide-glycoprotein N-acetylglucosaminyltransferase III; uridine diphosphoacetylglucosamine-mucin beta(1->3)-acetylglucosaminyltransferase; mucin core 3 beta3-GlcNAc-transferase; Core 3beta-GlcNAc-transferase; UDP-N-acetyl-D-glucosamine:O-glycosyl-glycoprotein (N-acetyl-D-glucosamine to N-acetyl-D-galactosaminyl-R) beta-1,3-N-acetyl-D-glucosaminyltransferase; UDP-N-acetyl-D-glucosamine:N-acetyl-beta-D-galactosaminyl-R 3-beta-N-acetyl-D-glucosaminyltransferase (incorrect)

Reaction
  UDP-N-acetyl-alpha-D-glucosamine + O3-[N-acetyl-alpha-D-galactosaminyl]-L-threonyl/L-seryl-[protein] = UDP + O3-[N-acetyl-beta-D-glucosaminyl-(1->3)-N-acetyl-alpha-D-galactosaminyl]-L-threonyl/L-seryl-[protein]

Reactions in KEGG
  UDP-N-acetyl-alpha-D-glucosamine + N-Acetyl-alpha-D-galactosaminyl-polypeptide <=> UDP + N-Acetyl-beta-D-glucosaminyl-(1->3)-N-acetyl-D-galactosaminyl-R (R03513)
  UDP-N-acetyl-D-glucosamine + Tn antigen <=> UDP + G00028 (R05909)

Substrates
  UDP-N-acetyl-alpha-D-glucosamine; O3-[N-acetyl-alpha-D-galactosaminyl]-L-threonyl/L-seryl-[protein]

Products
  UDP; O3-[N-acetyl-beta-D-glucosaminyl-(1->3)-N-acetyl-alpha-D-galactosaminyl]-L-threonyl/L-seryl-[protein]

Pathways
  Mucin type O-glycan biosynthesis (map00512)
  Metabolic pathways (map01100)

Comment
  The product of the enzyme is known as core 3, one of the eight core structures of mucin-type O-glycans. O-Linked glycans are polysaccharides or oligosaccharides that are linked to a protein via the oxygen atom in the side chain of an L-serine or L-threonine residue.

Orthologs
  acetylgalactosaminyl-O-glycosyl-glycoprotein beta-1,3-N-acetylglucosaminyltransferase (B3GNT6, K00739): human B3GNT6

History
  EC 2.4.1.147 created 1984, modified 2015

References
  Brockhausen I et al. The separation by liquid chromatography (under elevated pressure) of phenyl, benzyl, and O-nitrophenyl glycosides of oligosaccharides. Analysis of substrates and products for four N-acetyl-D-glucosaminyl-transferases involved in mucin synthesis. Carbohydr Res 120:3-16 (1983) PMID:6226356
  Brockhausen I et al. Mucin synthesis. UDP-GlcNAc:GalNAc-R beta 3-N-acetylglucosaminyltransferase and UDP-GlcNAc:GlcNAc beta 1-3GalNAc-R (GlcNAc to GalNAc) beta 6-N-acetylglucosaminyltransferase from pig and rat colon mucosa. Biochemistry 24:1866-74 (1985) PMID:3160388
  Vavasseur F et al. Synthesis of O-glycan core 3: characterization of UDP-GlcNAc: GalNAc-R beta 3-N-acetyl-glucosaminyltransferase activity from colonic mucosal tissues and lack of the activity in human cancer cell lines. Glycobiology 5:351-7 (1995) PMID:7655172
